Target: SGK1
Organism: Homo sapiens
Identifier: O00141
Protein name: Serine/threonine-protein kinase Sgk1

Regulation collected from pathway and interaction resources:
1. MTOR (Serine/threonine-protein kinase mTOR) activates SGK1 [ACSN, HINT, HPRD, InnateDB, KEGG, PhosphoSite, REACH, SIGNOR, Sparser, Wang, iPTMnet, phosphoELM; PMID 10722653, 11274345, 12408816, 17461779, 17680028, 18000759, 18570873, 18925875, 19143635, 19151919, 19568798, 19720745, 20027184, 20338997, 21157483, 21474067, 27451907, 10191262, 11832334, 30837283, 34679726, 9764820, 21963429, 21981278, 28106162, 32067528, 32728395]
2. PDPK1 (3-phosphoinositide-dependent protein kinase 1) activates SGK1 [ACSN, BioGRID, ELM, HINT, HPRD, HPRD-phos, KEGG, LMPID, NCI-PID, PhosphoPoint, PhosphoSite, REACH, RLIMS-P, Reactome, SIGNOR, SPIKE, SignaLink3, Sparser, Wang, dbPTM, iPTMnet, phosphoELM; PMID 11500365, 16286006, 17680028, 18802401, 20932932, 17916563, 10357815, 12387817, 17314099, 10191262, 12023960, 22042038, 11807089, 12912918, 15209375, 18570873, 23317821, 24760523, 24864229, 25384981, 35058797, 16189514, 23331499]
3. MAPKAP1 (Target of rapamycin complex 2 subunit MAPKAP1) activates SGK1 [ACSN, Wang; PMID 10722653, 11274345, 12408816, 17461779, 17680028, 18000759, 18570873, 18925875, 19143635, 19151919, 19568798, 19720745, 20027184, 20338997, 21157483, 21474067]
4. MLST8 (Target of rapamycin complex subunit LST8) activates SGK1 [ACSN, Wang; PMID 10722653, 11274345, 12408816, 17461779, 17680028, 18000759, 18570873, 18925875, 19143635, 19151919, 19568798, 19720745, 20027184, 20338997, 21157483, 21474067]
5. PRR5 (Proline-rich protein 5) activates SGK1 [ACSN, Wang; PMID 10722653, 11274345, 12408816, 17461779, 17680028, 18000759, 18570873, 18925875, 19143635, 19151919, 19568798, 19720745, 20027184, 20338997, 21157483, 21474067]
6. RICTOR (Rapamycin-insensitive companion of mTOR) activates SGK1 [ACSN, InnateDB, REACH, Sparser, Wang; PMID 11154281, 11500365, 12820959, 15071497, 15340381, 15688063, 18570873, 18636226, 18925875, 19143635, 19584721, 20338997, 20832730, 21204013]
7. PDK1 ([Pyruvate dehydrogenase (acetyl-transferring)] kinase isozyme 1, mitochondrial) activates SGK1 [HPRD, KEGG, PhosphoSite, RLIMS-P, SPIKE, Wang, phosphoELM; PMID 10191262, 12023960, 19025518, 17684529, 17314099]
8. MAPK7 (Mitogen-activated protein kinase 7) activates SGK1 [HPRD, HPRD-phos, Lit-BM-17, PhosphoNetworks, PhosphoPoint, PhosphoSite, SIGNOR, SPIKE, Wang, dbPTM, iPTMnet, phosphoELM; PMID 11254654, 18691976, 16189514, 19369195]
9. PDK2 ([Pyruvate dehydrogenase (acetyl-transferring)] kinase isozyme 2, mitochondrial) acts on SGK1 [HPRD, PhosphoPoint, PhosphoSite, RLIMS-P, Sparser, phosphoELM; PMID 10191262, 10357815, 12023960, 12387817]
10. HNRNPM (Heterogeneous nuclear ribonucleoprotein M) acts on SGK1 [REACH, SPIKE; PMID 28106162, 17145710, 17353931]
11. GSK3B (Glycogen synthase kinase-3 beta) acts on SGK1 [HPRD, NetworKIN; PMID 16543730, 17570479]
12. INS (Insulin) activates SGK1 [Sparser, Wang; PMID 22842983, 28106162]
13. NEK6 (Serine/threonine-protein kinase Nek6) activates SGK1 [HPRD, PhosphoNetworks, PhosphoPoint, PhosphoSite, SIGNOR, iPTMnet, phosphoELM; PMID 10191262, 12023960]
14. NHERF2 (Na(+)/H(+) exchange regulatory cofactor NHE-RF2) acts on SGK1 [HINT, HPRD, PDZBase; PMID 11751930, 12387817]
15. AKT1S1+DEPTOR+MLST8+MTOR+RPTOR complex activates SGK1 [SIGNOR; PMID 18570873]
16. DEPTOR (DEP domain-containing mTOR-interacting protein) acts on SGK1 [SIGNOR; PMID 18925875]
17. DEPTOR+EEF1A1+MLST8+MTOR+PRR5+RICTOR complex activates SGK1 [SIGNOR; PMID 18925875]
18. IL6 (Interleukin-6) activates SGK1 [Sparser, Wang; PMID 15917303]
19. MAPK1 (Mitogen-activated protein kinase 1) activates SGK1 [KEGG, NetworKIN; PMID 17570479]
20. MAPK12 (Mitogen-activated protein kinase 12) acts on SGK1 [PhosphoSite; PMID 11254654]
21. PDPK2P (Putative 3-phosphoinositide-dependent protein kinase 2) activates SGK1 [KEGG, SIGNOR, iPTMnet; PMID 10191262]
22. PRKACA (cAMP-dependent protein kinase catalytic subunit alpha) activates SGK1 [PhosphoSite, SIGNOR, iPTMnet, phosphoELM; PMID 11096081]
23. Signalling regulators without a cited paper, each activates SGK1: CREBBP, EP300, GRB14, HSP90AA1, IL2, INSR, PPARG, SMARCA4, SMARCC1, SMARCC2, SMARCD1, SRC [Wang]; EPHB2 [KEGG]
24. Signalling regulators without a cited paper, each inhibits SGK1: NR3C1 [Wang]
25. Signalling regulators without a cited paper, each acts on SGK1: PIK3C2A [PhosphoSite]; PRKX, PRKY [PhosphoSite, phosphoELM]; SGK1 [iPTMnet]
26. NR3C2 (Mineralocorticoid receptor) induces transcription of SGK1 [ExTRI, GEREDB, KEGG; PMID 12969137, 14614041, 16533503, 17200434, 24491541]
27. AR (Androgen receptor) induces transcription of SGK1 [ExTRI, HTRIdb; PMID 17932503, 19318566, 21809344, 20610535]
28. NR3C1 (Glucocorticoid receptor) induces transcription of SGK1 [ExTRI, NTNU.Curated, ReMap, SIGNOR, DoRothEA confidence D; PMID 15793248, 16533503, 16690749, 23991167]
29. SP1 (Transcription factor Sp1) induces transcription of SGK1 [ExTRI, TFactS; PMID 10614661, 9415398]
30. APC (Adenomatous polyposis coli protein) represses transcription of SGK1 [TRRUST; PMID 18487207]
31. CTNNB1 (Catenin beta-1) induces transcription of SGK1 [TFactS; PMID 12907606]
32. ESR1 (Estrogen receptor) regulates transcription of SGK1 [HTRIdb; PMID 18414489]
33. FOXP3 (Forkhead box protein P3) regulates transcription of SGK1 [HTRIdb; PMID 20554955]
34. GATA2 (Endothelial transcription factor GATA-2) represses transcription of SGK1 [ENCODE-distal, ENCODE-proximal, ORegAnno, PAZAR, DoRothEA confidence A; PMID 22951020]
35. MECP2 (Methyl-CpG-binding protein 2) represses transcription of SGK1 [SIGNOR; PMID 16002417]
36. NFKB1 complex induces transcription of SGK1 [ExTRI, NTNU.Curated; PMID 18586672]
37. NFKB1+NFKB2 complex induces transcription of SGK1 [ExTRI, NTNU.Curated; PMID 18586672]
38. NFKB1+REL complex induces transcription of SGK1 [ExTRI, NTNU.Curated; PMID 18586672]
39. NFKB1+RELA complex induces transcription of SGK1 [ExTRI, NTNU.Curated; PMID 18586672]
40. NFKB1+RELB complex induces transcription of SGK1 [ExTRI, NTNU.Curated; PMID 18586672]
41. NFKB2 complex induces transcription of SGK1 [ExTRI, NTNU.Curated; PMID 18586672]
42. NFKB2+REL complex induces transcription of SGK1 [ExTRI, NTNU.Curated; PMID 18586672]
43. NFKB2+RELA complex induces transcription of SGK1 [ExTRI, NTNU.Curated; PMID 18586672]
44. NFKB2+RELB complex induces transcription of SGK1 [ExTRI, NTNU.Curated; PMID 18586672]
45. PGR (Progesterone receptor) induces transcription of SGK1 [ExTRI, NTNU.Curated; PMID 18321550]
46. PPARG (Peroxisome proliferator-activated receptor gamma) induces transcription of SGK1 [ExTRI, NTNU.Curated; PMID 12923071]
47. REL complex induces transcription of SGK1 [ExTRI, NTNU.Curated; PMID 18586672]
48. RELA complex induces transcription of SGK1 [ExTRI, NTNU.Curated; PMID 18586672]
49. RELA (Transcription factor p65) induces transcription of SGK1 [ExTRI, NTNU.Curated, ReMap, DoRothEA confidence D; PMID 18586672]
50. RELA+RELB complex induces transcription of SGK1 [ExTRI, NTNU.Curated; PMID 18586672]
51. RELB complex induces transcription of SGK1 [ExTRI, NTNU.Curated; PMID 18586672]
52. REL+RELA complex induces transcription of SGK1 [ExTRI, NTNU.Curated; PMID 18586672]
53. REL+RELB complex induces transcription of SGK1 [ExTRI, NTNU.Curated; PMID 18586672]
54. TCF7L2 (Transcription factor 7-like 2) induces transcription of SGK1 [TFactS; PMID 12907606]
55. hsa-miR-133b targets the mRNA of SGK1 [miRTarBase; PMID 26840046, 32597300]
56. hsa-miR-195-5p targets the mRNA of SGK1 [miRTarBase; PMID 31729781]
57. hsa-miR-424-3p targets the mRNA of SGK1 [miRTarBase; PMID 32432919]
58. hsa-miR-503-3p targets the mRNA of SGK1 [miRTarBase; PMID 32432919]
59. Small molecules without a cited paper, each acts on SGK1: 56649450 [CancerDrugsDB]
60. GAS5 acts on SGK1 [ncRDeathDB; PMID 23383264]
61. Phosphorylation at Ser78 by MAPK7 [HPRD, KEA, PhosphoNetworks, PhosphoSite, SIGNOR, dbPTM, phosphoELM; PMID 11254654, 18691976, 19369195]; MAPK12 [KEA; PMID 11254654]
62. Phosphorylation at Ser173 by MAPK7 [HPRD, PhosphoSite, phosphoELM]
63. Phosphorylation at Thr256 by PDPK1 [HPRD, KEA, NCI-PID, PhosphoSite, REACH, RLIMS-P, Reactome, SIGNOR, Sparser, dbPTM, phosphoELM; PMID 10191262, 10357815, 11500365, 11807089, 12387817, 12912918, 15209375, 18570873, 23317821, 24760523, 24864229, 25384981, 35058797]; PDK1 [KEA, RLIMS-P; PMID 10191262, 19025518]; PDK2 [KEA, RLIMS-P; PMID 10191262, 10357815]; PDPK2P [SIGNOR; PMID 10191262]; PIK3C2A [PhosphoSite]
64. Phosphorylation at Thr351 by PDK1 [HPRD, PhosphoSite, phosphoELM]; PDK2 [HPRD, PhosphoSite, phosphoELM]
65. Phosphorylation at Thr369 by PRKACA [PhosphoSite, SIGNOR; PMID 11096081]
66. Phosphorylation at Ser377 by NEK6 [HPRD, KEA, PhosphoSite, SIGNOR, phosphoELM; PMID 12023960]
67. Phosphorylation at Ser422 by MTOR [PhosphoSite, REACH, SIGNOR, Sparser; PMID 18570873, 18925875, 21963429, 21981278, 28106162, 32067528, 32728395]; PDPK1 [HPRD, KEA, REACH, SIGNOR, phosphoELM; PMID 10191262, 12023960, 24864229]; EEF1A1 [REACH, SIGNOR, Sparser; PMID 20832730, 21204013, 18925875]; RICTOR [REACH, SIGNOR, Sparser; PMID 20832730, 21204013, 18925875]; PRR5 [REACH, SIGNOR, Sparser; PMID 20832730, 21204013, 18925875]; PDK2 [KEA, RLIMS-P, Sparser; PMID 10191262, 12023960, 12387817]; NEK6 [HPRD, KEA, PhosphoNetworks, PhosphoSite, SIGNOR, phosphoELM; PMID 10191262, 12023960]; DEPTOR [SIGNOR; PMID 18925875, 18570873]; MLST8 [SIGNOR; PMID 18925875, 18570873]; RPTOR [SIGNOR; PMID 18925875, 18570873]; AKT1S1 [SIGNOR; PMID 18925875, 18570873]; PDK1 [KEA; PMID 10191262, 12023960]; SGK1 [PhosphoSite, RLIMS-P; PMID 25384981]
68. Phosphorylation at Thr464 by PRKACA [PhosphoSite, phosphoELM]; PRKX [PhosphoSite, phosphoELM]; PRKY [PhosphoSite, phosphoELM]
69. Phosphorylation at Ser472 by NEK6 [HPRD, PhosphoSite, phosphoELM]
70. Phosphorylation at Ser517 by NEK6 [HPRD, PhosphoSite, phosphoELM]; MTOR [HPRD, PhosphoSite, phosphoELM]; PDK1 [HPRD, PhosphoSite, phosphoELM]; PDK2 [HPRD, PhosphoSite, phosphoELM]
71. Binding partners, no direction known: IKBKG [InnateDB, Lit-BM-17; PMID 20098747]

Intercellular roles and location: intracellular, plasma membrane, receptor
SIGNOR pathways: Insulin Signaling
NetPath pathways: Follicle-stimulating hormone (FSH); Interleukin-2 (IL-2); Interleukin-6 (IL-6)
SignaLink pathways: Receptor tyrosine kinase